Regulon: NagQ regulon
Species: Pseudomonas fluorescens Pf-5
Database: RegPrecise 3
Biological process: N-acetylglucosamine utilization
Effector: N-acetylglucosamine
Regulator family: GntR/Others
Regulator locus tag: PFL_1082
Regulog: NagQ - Pseudomonadaceae
Regulator type: Transcription factor
Regulation mode: repressor
Size: 5 genes in 1 operons
Method: comparative genomics reconstruction; positions are relative to the first gene's start codon

Regulated operons:
- nagQ-nagA-nagB2-ptsI-nagE. Sites: TGGCGTTGACATGGTATC at -86 (score 4.6); TGGTATCTAAGTGGTATT at -75 (score 5.5). Genes: nagQ (PFL_1082): Predicted transcriptional regulator of N-Acetylglucosamine utilization, GntR family; nagA (PFL_1081): N-acetylglucosamine-6-phosphate deacetylase (EC 3.5.1.25); nagB2 (PFL_1080): Glucosamine-6-phosphate deaminase [isomerizing], alternative (EC 3.5.99.6); ptsI (PFL_1079): PTS system, glucose-specific IIA component (EC 2.7.1.69) / Phosphocarrier protein of PTS system / Phosphoenolpyruvate-protein phosphotransferase of PTS system (EC 2.7.3.9); nagE (PFL_1078): PTS system, N-acetylglucosamine-specific IIA component (EC 2.7.1.69) / PTS system, N-acetylglucosamine-specific IIB component (EC 2.7.1.69) / PTS system, N-acetylglucosamine-specific IIC component (EC 2.7.1.69).
